acetyl-CoA fermentation to butanoate

Organisms with evidence: Clostridium kluyveri, Eubacterium pyruvativorans
Source: MetaCyc
The source copy stores no step order; order and directions below are inferred from shared metabolites.

Identifier: PWY-5676
Synonyms: acetyl-CoA fermentation to butyrate II; acetyl-CoA fermentation to butanoic acid II
Pathway class: Fermentation to Butanoate
Sub-pathways: acetate and ATP formation from acetyl-CoA I
Linked pathways: acetyl-CoA -> ethanol degradation I
Expected taxonomic range: Bacillota
References: PMID 16588706, 4055746, 8550525, 5655494, 15347751

Summary:
The Gram-positive bacterium Clostridium kluyveri is a non-saccharolytic anaerobic organism that can ferment ethanol and acetate to butanoate, hexanoate (caproate), and molecular hydrogen [PMID 16588706, 4055746]. In additon, this organism can utilize succinate, crotonate, vinylacetate, and 4-hydroxybutanoate [Kenealy85].

In this pathway, acetyl-CoA, which is derived from ethanol (see ethanol degradation I) can be processed in two routes. In the first route, acetyl-CoA is converted to acetate via acetyl phosphate. This conversion generates ATP, which is required for growth, by substrate-level phosphorylation [PMID 5655494]. In the second route, the reducing power which accumulates during the conversion of ethanol to acetyl-CoA is dispensed via a cycle that results in the excretion of butanoate (or hexanoate). The cycle starts with the condensation of two acetyl-CoA molecules to form acetoacetyl-CoA. This compund then proceeds in a cycle via the intermediates (R)-3-hydroxybutanoyl-CoA and crotonyl-CoA, forming butanoyl-CoA.

The later reacts with acetate via a transacylation reaction. Acetate is acylated to acetyl-CoA, while butanoyl-CoA is converted to butanoate, which is secreted from the cell. The acetyl-CoA that is formed can re-enter the pathway at the condensation step. Thus, the four electrons obtained from the oxidation of ethanol are balanced with the four necessary to reduce the four-carbon moiety formed from one ethanol and one acetate [PMID 4055746].

The same cycle can operate with different CoA donors for the condensation reaction. When propanoyl-CoA or butanoyl-CoA are the donors, the cycle intermediates are different, and the secreted compound is not butyrate but pentanoate or hexanoate, respectively.

A very similar pathway has been described in a related organism, Eubacterium pyruvativorans. The only difference is that the source of acetyl-CoA in this organism is not ethanol, but rather pyruvate, derived from amino acids [PMID 15347751].

The main difference between this pathway and the one described in pyruvate fermentation to butanoate is the last step. In the other pathway, butanoyl-CoA is converted to butanoate in an energy conserving route via butanoyl phosphate. In this pathway, the conversion is a single-step transacylation reaction catalyzed by acetate CoA-transferase. This reaction yileds the CoA donor for a subsequent condensation reaction, and is thus responsible for the cyclical nature of this pathway.

Reactions in order:
1. acetoacetyl-CoA + NADPH + H+ => (3R)-3-hydroxybutanoyl-CoA + NADP+ (EC 1.1.1.36; RXN-5901)
   enzyme: acetoacetyl-CoA reductase [Zoogloea ramigera], encoded by phbB (P23238)
   enzyme: acetoacetyl-CoA reductase [Cupriavidus necator], encoded by phbB (D3UAK7)
   enzyme: 3-hydroxybutyryl-CoA dehydrogenase, gene not recorded (protein 3-hydroxybutyryl-CoA dehydrogenase subunit); inhibited by p-chloromercuribenzoate
   enzyme: acetoacetyl-CoA reductase [Cereibacter sphaeroides], encoded by phaB (Q3IZW0)
   follows step 7
2. (3R)-3-hydroxybutanoyl-CoA <=> crotonyl-CoA + H2O (EC 4.2.1.55; 3-HYDROXBUTYRYL-COA-DEHYDRATASE-RXN)
   enzyme: crotonyl-CoA hydratase [Escherichia coli], encoded by paaZ (b1387)
3. crotonyl-CoA + 2 NADH + 2 oxidized ferredoxin [iron-sulfur] cluster => butanoyl-CoA + 2 NAD+ + 2 reduced ferredoxin [iron-sulfur] cluster (EC 1.3.1.109; RXN-16834)
   enzyme: butanoyl-CoA dehydrogenase (NAD+, ferredoxin), gene not recorded
4. phosphate + acetyl-CoA <=> acetyl phosphate + coenzyme A (EC 2.3.1.8; PHOSACETYLTRANS-RXN)
   enzyme: phosphotransacetylase [Lactobacillus sanfranciscensis], encoded by pta (Q9F1X6)
   enzyme: phosphotransacetylase [Clostridium acetobutylicum], encoded by pta (CA_C1742); activated by K+, ammonium; inhibited by Na+
   enzyme: phosphate acetyltransferase [Escherichia coli], encoded by pta (b2297); activated by phosphoenolpyruvate, pyruvate; inhibited by NADH (noncompetitive), pyruvate, NADPH (noncompetitive), phosphoenolpyruvate, ATP (noncompetitive), ADP (noncompetitive); located in cytosol
   enzyme: phosphotransacetylase, gene not recorded; cofactors: K+; inhibited by phosphate, Na+, sulfate, arsenate
   enzyme: phosphate acetyltransferase [Mycoplasma pneumoniae], encoded by pta (MPN_428); located in cytosol
   enzyme: phosphotransacetylase, gene not recorded
   enzyme: phosphate acetyltransferase [Paracoccus denitrificans], encoded by pta (P39197)
   enzyme: phosphate acetyltransferase, gene not recorded
   enzyme: phosphate acetyltransferase [Roseovarius nubinhibens], encoded by pta (A3SR26)
   enzyme: phosphate acetyltransferase [Escherichia coli], encoded by eutD (b2458); activated by pyruvate; located in cytosol
   enzyme: phosphate acetyltransferase [Chlamydomonas reinhardtii], encoded by PAT2 (A8IZZ9); located in chloroplast
   enzyme: phosphate acetyltransferase [Thermotoga maritima], encoded by pta (TM_1130); activated by Mg2+, ammonium chloride; inhibited by ammonium sulfate; located in cytosol
   enzyme: phosphate acetyltransferase [Salmonella enterica], encoded by pduL (STM2047)
   enzyme: phosphate acetyltransferase [Clostridium kluyveri], encoded by pta (A5N801)
   enzyme: phosphate acetyltransferase [Methanosarcina thermophila], encoded by pta; located in plasma membrane
   follows step 6
5. ADP + acetyl phosphate <=> ATP + acetate (EC 2.7.2.15, 2.7.2.1; ACETATEKIN-RXN)
   enzyme: acetate kinase [Salmonella enterica], encoded by eutP (STM2469), eutQ (STM2468)
   enzyme: acetate kinase, gene not recorded
   enzyme: acetate kinase [[Clostridium] sticklandii], encoded by ackA (E3PRH0)
   enzyme: acetate kinase [Escherichia coli], encoded by purT (b1849); located in cytosol
   enzyme: acetate kinase [Thermotoga maritima], encoded by ackA (TM_0274); cofactors: Mn2+; located in cytosol
   enzyme: acetate kinase [Clostridium acetobutylicum], encoded by ackA (CA_C1743); cofactors: Mn2+; inhibited by p-hydroxymercuribenzoate, Hg2+
   enzyme: acetate kinase, gene not recorded (protein Ack); cofactors: Mg2+; inhibited by phenylglyoxal, diethylpyrocarbonate
   enzyme: acetate kinase, gene not recorded; activated by Mg2+ (allosteric)
   enzyme: acetate kinase [Escherichia coli], encoded by ackA (b2296); cofactors: Mg2+; inhibited by p-chloromercuribenzoate; located in cytosol
   enzyme: acetate kinase [Chlamydomonas reinhardtii], encoded by ACK1 (A8J000); located in chloroplast
   enzyme: acetate kinase [Clostridium kluyveri], encoded by ackA (CKL_1391)
   enzyme: acetate kinase [Mycoplasma pneumoniae], encoded by ackA (MPN_533); located in cytosol
   enzyme: acetate kinase [Methanosarcina thermophila], encoded by ack
6. butanoyl-CoA + acetate <=> butanoate + acetyl-CoA (EC 2.8.3.1, 2.8.3.8; R11-RXN)
   enzyme: acetate CoA-transferase [Clostridium kluyveri], encoded by cat3 (A5N390)
   enzyme: acetate CoA-transferase, gene not recorded
   follows step 3
7. 2 acetyl-CoA <=> acetoacetyl-CoA + coenzyme A (EC 2.3.1.16, 2.3.1.9; ACETYL-COA-ACETYLTRANSFER-RXN)
   enzyme: acetyl-CoA C-acetyltransferase [Pseudomonas simiae], encoded by PS417_10515 (A0A1N7U0F8)
   enzyme: acetyl-CoA acetyltransferase [Homo sapiens], encoded by ACAT1 (P24752); activated by Na+ (allosteric), K+ (allosteric)
   enzyme: acetyl-CoA C-acetyltransferase [Enterococcus faecalis], encoded by mvaE (Q9FD70); inhibited by coenzyme A (competitive)
   enzyme: acetyl-CoA acetyltransferase [Clostridium kluyveri], encoded by thlA1 (A5N3I5); cofactors: L-selenomethionine
   enzyme: acetyl-CoA C-acetyltransferase, gene not recorded (protein acetyl-CoA C-acetyltransferase monomer)
   enzyme: acetyl-CoA acetyltransferase [Cupriavidus necator], encoded by phbA (H16_A1438)
   enzyme: acetyl-CoA C-acetyltransferase [Cupriavidus necator], encoded by bktB (H16_A1445)
   enzyme: acetoacetyl-CoA β-ketothiolase [Metallosphaera sedula], encoded by Msed_0656 (A4YEH9)
   enzyme: acetoacetyl-CoA thiolase, gene not recorded
   enzyme: acetyl-CoA acetyltransferase [Escherichia coli], encoded by atoB (b2224); inhibited by acetoacetyl-CoA; located in cytosol
   enzyme: acetyl-CoA acetyltransferase [Cereibacter sphaeroides], encoded by phaA (Q3IZW1)
   enzyme: acetyl-CoA acetyltransferase [Homo sapiens], encoded by ACAT2 (Q9BWD1)
   enzyme: acetyl-CoA acetyltransferase [Clostridium acetobutylicum], encoded by thl (CA_C2873); inhibited by iodoacetamide, 5,5'-dithio-bis-2-nitrobenzoate, coenzyme A (competitive), ATP, butanoyl-CoA; located in cytosol
   enzyme: acetyl-CoA C-acetyltransferase [Methylibium petroleiphilum PM1], encoded by Mpe_A3367 (A2SL81)
   enzyme: acetyl-CoA acetyltransferase [Saccharomyces cerevisiae], encoded by ERG10 (YPL028W); located in cytoplasm
   enzyme: acetyl-CoA acetyltransferase [Arabidopsis thaliana], encoded by AACT2, AACT1
   enzyme: acetyl-CoA acetyltransferase [Methanothermococcus thermolithotrophicus], encoded by mvaE (A0A384E138)

Genes (29): phbB, phaB, paaZ, pta, eutD, PAT2, pduL, eutP, ackA, purT, ACK1, eutQ, ack, cat3, PS417_10515, ACAT1, mvaE, thlA1, phbA, bktB, Msed_0656, atoB, phaA, ACAT2, thl, Mpe_A3367, ERG10, AACT2, AACT1
